# lipoteichoic acid synthase
KEGG ortholog K19005
Symbol: ltaS
EC: 2.7.8.20

Reactions catalysed
Phosphatidylglycerol + Diglucosyldiacylglycerol <=> 1,2-Diacyl-sn-glycerol + Glycerophosphoglycoglycerolipid (R05081)
Phosphatidylglycerol + alpha-Kojibiosyldiacylglycerol <=> 1,2-Diacyl-sn-glycerol + Glycerophosphoglycoglycerolipid (R10849)
n Phosphatidylglycerol + GroP-Gal-Glc-DAG <=> n 1,2-Diacyl-sn-glycerol + Polyglycerolphosphate lipoteichoic acid (R12813)
Phosphatidylglycerol + Glc2-DAG <=> 1,2-Diacyl-sn-glycerol + GroP-Glc2DAG (R12900)
n Phosphatidylglycerol + GroP-Glc2DAG <=> n 1,2-Diacyl-sn-glycerol + Polyglycerolphosphate lipoteichoic acid (R12901)

Pathways
Teichoic acid biosynthesis (map00552)
Glycerolipid metabolism (map00561)
Metabolic pathways (map01100)

Functional classification
Enzymes > 2. Transferases > 2.7  Transferring phosphorus-containing groups > 2.7.8  Transferases for other substituted phosphate groups > 2.7.8.20  phosphatidylglycerol---membrane-oligosaccharide glycerophosphotransferase

Genes in model organisms
Bacillus subtilis subsp. subtilis 168: ltaSA, yflE, yqgS, yvgJ

Cross-references
COG: COG1368

References
Grundling A and Schneewind O. Synthesis of glycerol phosphate lipoteichoic acid in Staphylococcus aureus. Proc Natl Acad Sci U S A 104:8478-83 (2007) doi:10.1073/pnas.0701821104
